EC 3.4.24.24: gelatinase A (BRENDA) (part 5 of 7)
Reaction: Cleavage of gelatin type I and collagen types IV, V, VII, X. Cleaves the collagen-like sequence Pro-Gln-Gly-/-Ile-Ala-Gly-Gln

Expression:
- promoter activity of LvMMP-2 is enhanced by LvNRF2 in a ARE site dependent-manner. Overexpression of Lvc-Jun in S2 cells demonstrates that AP-1 is also involved in LvMMP-2 regulation; Penaeus vannamei [Lian 2019]
- down-regulated (inhibition of the SDF-1a/CXCR4 axis downregulates the rhOPN-induced MMP-2 expression and activity); Homo sapiens [Zhang 2011]
- down-regulated (matrix metalloproteinase 2 activity decreases in human periodontal ligament fibroblast cultures submitted to simulated orthodontic force by centrifugation (141xg) for 30, 60, 90, and 120 min at 24 h regardless of the duration of centrifugation and at 48 h in cells centrifuged for 30 min only); Homo sapiens [Lisboa 2009]
- down-regulated (peptide Ile-Trp isoleucine-tryptophan inhibits expression and activity of matrix metalloproteinase-2 in rat aorta, mechanism of action, overview. The inhibitor significantly inhibits ANGI, but not ANGII mediated increase in expression of MMP2, while losartan also blocks effects of ANGII. Signaling pathways regulating MMP2 expression in endothelial cells and smooth muscle cells are similarly inhibited after treatment with Ile-Trp or captopril. Ile-Trp not only inhibits the MMP2 expression, but also its activation assessed with gelatin zymography); Rattus norvegicus [Kopaliani 2016]
- down-regulated (profibrogenic gene expression of MMP-2 is down-regulated (75% decrement) in response to adenoviral delivery of dominant-negative transforming growth factor beta type II receptor in hepatic stellate cells); Homo sapiens [Marquez-Aguirre 2009]
- up-regulated (Mycobacterium tuberculosis stimulates matrix metalloproteinases secretion in the host); Homo sapiens [Baez 2019]
- up-regulated (expression and activity of MMP-2 is 6fold induced by osteopontin through binding to integrin avb3 and CD44v6 in hepatocellular carcinoma cells SMMC7721 and HepG2); Homo sapiens [Zhang 2011]
- up-regulated (in vitro, both angiotensin II (ANGII) and ANGI stimulation significantly increase expression of MMP2); Rattus norvegicus [Kopaliani 2016]
- up-regulated (oxidative stress increases the expression of LvMMP-2); Penaeus vannamei [Lian 2019]
- up-regulated (significant progressive increase in total MMP-2 plasma levels with progression from adenomatous polyps through advancing Dukes stages); Homo sapiens [Nejima 2017]

Localisation:
- enzyme localization and comparison to other MMPs, immunohistochemic analysis; Gallus gallus [Lesniak-Walentyn 2016]
- cell surface (complex formed by MT1-MMP, TIMP-2); Mus musculus [Wu 2007]
- cytoplasm; Meriones unguiculatus [Santos 2011]
- cytosol; Rattus norvegicus [Ren 2019]
- cytosol (main localization in invertebral disc, immunohistochemic analysis, overview); Homo sapiens [Rutges 2008]
- endoplasmic reticulum; Penaeus vannamei [Lian 2019]
- extracellular; Homo sapiens, Oryctolagus cuniculus, Gallus gallus [Okada 1990, Murphy 1985, Collier 1988, Aimes 1995, Fridman 1993, Miyazaki 1993, Banyai 1994, Kolkenbrock 1994, Lee 1995, Falcinelli 2007, Strek 2007, Mazzoni 2007, Musumeci 2015, Ren 2019, Lesniak-Walentyn 2016, Nishihama 2018]
- extracellular (extracellular matrix); Homo sapiens [Bogusiewicz 2007]
- extracellular (the enzyme is secreted); Homo sapiens [Baez 2019, Nicolai 2017]
- extracellular (the enzyme is secreted as a zymogen); Homo sapiens [Goncalves 2012]
- extracellular (the enzyme is secreted as inactive proenzyme); Homo sapiens [Kawagoe 2013]
- extracellular MMP-2 is secreted; Canis lupus familiaris [Nakaichi 2007]
- extracellular the enzyme is secreted; Homo sapiens [Higashi 2013]
- plasma membrane; Bos taurus [Das 2004]

Source tissue:
- MMP-2 activity in tissues taken from newborn piglets undergoing hypoxia and reoxygenation, overview; Sus scrofa [Emara 2006]
- MMP-2 immunoexpression in all phases of estrous cycle; Meriones unguiculatus [Santos 2011]
- MMP-2 is increased in tumor cells; Rattus norvegicus [Zhao 2007]
- circulating hMMP2is significantly increased in diabetic patients compared to controls and significantly correlated with the serum C-peptide levels; Homo sapiens [Nishihama 2018]
- co-localization of MT1-MMP and GelA mRNAs during amphibian development, overview; Xenopus laevis [Hasebe 2006]
- in rat soleus muscle and other tissues, pro- and active MMP2 show gelatinase activity, as well as a higher band that has been reported previously to represent a rodent-specific glycosylated MMP2; Rattus norvegicus [Ren 2019]
- quantitative enzyme tissue expression analysis in the chicken oviduct during maturation; Gallus gallus [Lesniak-Walentyn 2016]
- quantitative real time PCR enzyme expression analysis and immunohistochemic analysis in glioblastoma; Homo sapiens [Musumeci 2015]
- the enzyme is highly expressed in epidermis, located to endoplasmic reticulum in S2 cells; Penaeus vannamei [Lian 2019]
- ubiquitous expression of MMP-2; Homo sapiens [Sariahmetoglu 2007]
- 3T3-F442A cell; Mus musculus [Bauters 2015]
- adipose tissue; Mus musculus [Bauters 2015]
- annulus fibrosus (endplate); Homo sapiens [Rutges 2008]
- annulus fibrosus (low content); Homo sapiens [Rutges 2008]
- aorta; Rattus norvegicus [Kopaliani 2016]
- artery (aged arterial wall, colocalization of activated enzyme and transforming growth factor TGF-beta1. Treatment of young aortic rings with activated enzyme enhances active transforming growth factor TGF-beta-1, collagen, and fibronectin expression to the level of untreated old counterparts); Rattus norvegicus [Wang 2006]
- B16-F10 cell (melanoma cell); Mus musculus [Banerji 2004]
- blood platelet (human platelets contain matrix metalloproteinase 2 and release it upon activation); Homo sapiens [Momi 2009]
- blood platelet (secretion of MMP-2); Homo sapiens [Falcinelli 2007]
- brain; Homo sapiens [Musumeci 2015]
- brain (expression analysis in brain after implantation of 9L glioma cells, overview); Rattus norvegicus [Zhao 2007]
- brain (low activity); Sus scrofa [Emara 2006]
- cardiac muscle; Rattus norvegicus [Ren 2019]
- colorectal cancer cell (higher intensity of staining of MMP-2 is observed in regions of invasion of the muscularis mucosa compared with superficial portions of the tumor in colorectal cancer); Homo sapiens [Nejima 2017]
- commercial preparation; Homo sapiens [Abu Bakar 2019, Nicolai 2017]
- commercial preparation (recombinant MMP-2); Homo sapiens [Robinet 2008]
- commercial preparation (recombinant enzyme); Homo sapiens [Emara 2006]
- commercial preparation (recombinant pro-MMP-2); Homo sapiens [Moroy 2007]
- commercial preparation (recombinant pro-enzyme and recombinant mature, activated enzyme); Homo sapiens [Ren 2019]
- culture medium; Homo sapiens [Banyai 1994]
- culture medium (conditioned medium from T98G human glioblastoma cells); Homo sapiens [Miyazaki 1993, Lee 1995]
- culture medium (from H-ras-transformed human bronchial epithelial cells (TBE-1)); Homo sapiens [Collier 1988]
- culture medium (from HeLa cells co-infected with each of the recombinant Vaccinia viruses and with vTF7-3); Homo sapiens [Fridman 1993]
- culture medium (from Rous-sarcoma virus-transformed chicken embryo fibroblasts); Gallus gallus [Aimes 1995]
- culture medium (from calvariae); Oryctolagus cuniculus [Murphy 1985]
- culture medium (from human rheumatoid synovial cells); Homo sapiens [Okada 1990]
- culture medium (latent proenzyme); Homo sapiens [Miyazaki 1993]
- culture medium (of synoviocytes); Oryctolagus cuniculus [Kolkenbrock 1994]
- dentin (demineralized dentin matrix, extraction is best at acidic conditions of pH 2-3 compared to pH 7.4-EDTA-containing extracts); Homo sapiens [Mazzoni 2007]
- disc (nucleus pulposus of intervertebral disc); Homo sapiens [Kozaci 2006]
- EAhy 926 cell; Homo sapiens [Abu Bakar 2019]
- embryo; Mus musculus [Wu 2007]
- embryonic fibroblast; Mus musculus [Bauters 2015]
- endometrium; Homo sapiens [Bogusiewicz 2007]
- endothelial cell; Rattus norvegicus, Homo sapiens [Kopaliani 2016, Jana 2016]
- epidermis (very high expression); Penaeus vannamei [Lian 2019]
- epithelial cell (secretory); Meriones unguiculatus [Santos 2011]
- expression analysis of MMP-2 in dog tumor tissues, overview; Canis lupus familiaris [Nakaichi 2007]
- eye (oxytalan fibers); Homo sapiens [Kawagoe 2013]
- eyestalk (low expression); Penaeus vannamei [Lian 2019]
- fibroblast; Homo sapiens, Meriones unguiculatus [Lisboa 2009, Santos 2011]
- fibroblast (GelA is expressed in fibroblasts surrounding apoptotic cells of intestine and tail); Xenopus laevis [Hasebe 2006]
- fibroblast (cardiac); Rattus norvegicus [Mountain 2007]
- fibroblast (from periodontal ligaments); Homo sapiens [Kawagoe 2013]
- fibroblast (primary dermal); Homo sapiens [Kim 2006]
- fibrosarcoma cell (tumor periphery); Homo sapiens [Akers 2012]
- gastric ulcer (induced by acetic acid injection); Rattus norvegicus [Calabro 2004]
- gill (higher expression); Penaeus vannamei [Lian 2019]
- glioblastoma cell; Homo sapiens [Higashi 2013]
- glioblastoma cell (the enzyme is upregultaed compared to control brain); Homo sapiens [Musumeci 2015]
- glioma cell (high expression level of MMP-2 increasing during growth); Rattus norvegicus [Zhao 2007]
- heart; Rattus norvegicus, Mus musculus [Mountain 2007, Wu 2007]
- heart (low expression); Penaeus vannamei [Lian 2019]
- hemocyte (higher expression); Penaeus vannamei [Lian 2019]
- Hep-G2 cell; Homo sapiens [Zhang 2011]
- hepatic stellate cell (HSC-180 cell); Homo sapiens [Marquez-Aguirre 2009]
- hepatocellular carcinoma cell; Homo sapiens [Zhang 2011]
- hepatoma cell; Homo sapiens [Hwang 2006]
- hepatopancreas; Penaeus vannamei [Lian 2019]
- HL-60 cell (leukemia cell line, secretion of MMP-2); Homo sapiens [Strek 2007]
- HT-1080 cell; Homo sapiens [Rossello 2004, Sariahmetoglu 2007, Sato 2009]
- HT-1080 cell (fibrosarcoma cell); Homo sapiens [Robinet 2008]
- HT-1080 cell (tumour cells developed in mice, high expression level); Homo sapiens [Akers 2012]
- intervertebral disc; Homo sapiens [Rutges 2008]
- intestine (GelA is expressed in fibroblasts surrounding apoptotic cells, expression of GelA is downregulated in the intestine by the end of metamorphosis when the tail is completely resorbed, and the adult intestine has formed); Xenopus laevis [Hasebe 2006]
- intestine (higher expression); Penaeus vannamei [Lian 2019]
- K-562 cell; Homo sapiens [Koo 2010]
- larva; Xenopus laevis [Hasebe 2006]
- left ventricle; Sus scrofa [Emara 2006]
- leg; Gallus gallus [Jin 2007]
- liver; Sus scrofa [Emara 2006]
- liver (cirrhotic liver); Rattus norvegicus [Gonzalez-Cuevas 2006]
- lung (high activity); Sus scrofa [Emara 2006]
- melanoma cell; Canis lupus familiaris [Nakaichi 2007]
- mesenchyme; Gallus gallus [Jin 2007]
- microvascular endothelial cell; Rattus norvegicus [Mountain 2007]
- muscle (low expression); Penaeus vannamei [Lian 2019]
- myometrium (derived from premenopausal women aged 45-55 years who underwent total abdominal hysterectomy); Homo sapiens [Bogusiewicz 2007]
- nerve; Penaeus vannamei [Lian 2019]
- non-pigmented ciliary epithelial cell; Homo sapiens [Kawagoe 2013]
- nucleus pulposus; Homo sapiens [Rutges 2008]
- oronasal squamous cell carcinoma cell regional lymph node invasion and distant metastases are more frequently observed in the MMP-2 positive cases, the MMP-2/TIMP-2 ratio is also positively correlated with MMP-2 activity, overview; Canis lupus familiaris [Nakaichi 2007]
- oviduct (infundibulum, magnum, isthmus, and shell gland. Developmental changes, overview); Gallus gallus [Lesniak-Walentyn 2016]
- pancreatic islet (beta-cell); Homo sapiens [Nishihama 2018]
- PBMC (stimulated, release of MMP-2 in vitro); Homo sapiens [Falcinelli 2007]
- periodontal ligament; Homo sapiens [Lisboa 2009, Sato 2009]
- peripheral blood mononuclear cell (secretion of MMP-2); Homo sapiens [Strek 2007]
- plasma (plasma prepared from blood emerging from a skin wound inflicted for the measurement of the bleeding time, shed blood, and simultaneously from venous blood in 27 healthy human volunteers, with and without treatment of the individuals with acetylsalicylic acid before. MMP-2 activity is higher in shed blood. Acetylsalicylic acid has no effect on MMP-2 secretion, overview); Homo sapiens [Falcinelli 2007]
- preadipocyte; Mus musculus [Bauters 2015]
- prostate (male and female); Meriones unguiculatus [Santos 2011]
- pyloric cecum; Penaeus vannamei [Lian 2019]
- S2 cell; Penaeus vannamei [Lian 2019]
- serum; Homo sapiens [Di Carlo 2005, Khorramizadeh 2005]
- SK-HEP-1 cell; Homo sapiens [Hwang 2006]
- skeletal muscle; Cyprinus carpio [Wang 2014]
- skeletal muscle (distribution and activation of matrix metalloproteinase-2 in skeletal muscle fibers, quantification of MMP2 in muscle, overview); Homo sapiens [Ren 2019]
- skeletal muscle (distribution and activation of matrix metalloproteinase-2 in skeletal muscle fibers, quantification of MMP2 in muscle, overview. On average, about 57% of the MMP2, along with most of the GAPDH, in the skinned fibers is freely diffusible in the cytosol, about 6% of the MMP2 dissociates with the subsequent 10-min Triton X-100 treatment, and about 37% of the MMP2 remains in the skinned fiber); Rattus norvegicus [Ren 2019]
- skin; Homo sapiens [Kim 2006]
- SMMC-7721 cell; Homo sapiens [Zhang 2011]
- SMMC-7721 cell (hepatoma cell line); Homo sapiens [Gao 2007]
- smooth muscle (pulmonary artery smooth muscle); Bos taurus [Das 2004]
- smooth muscle (vascular smooth muscle, colocalization of activated enzyme and transforming growth factor TGF-beta1. Treatment of vascular smooth muscle cells in vitro with activated enzyme enhances active transforming growth factor TGF-beta-1, collagen, and fibronectin expression to the level of untreated old counterparts); Rattus norvegicus [Wang 2006]
- smooth muscle cell; Meriones unguiculatus, Rattus norvegicus [Santos 2011, Kopaliani 2016]
- soleus; Rattus norvegicus [Ren 2019]
- sputum (Mycobacterium tuberculosis stimulates matrix metalloproteinases secretion in the host. Analysis of the patterns of matrix metalloproteinase 9 (MMP-9) and 2 (MMP-2) isoforms in sputum samples, overview); Homo sapiens [Baez 2019]
- squamous cell carcinoma cell; Canis lupus familiaris [Nakaichi 2007]
- squamous cell carcinoma cell (tissue samples of oral squamous cell carcinomas); Homo sapiens [Kato 2005]
- stomach (low expression); Penaeus vannamei [Lian 2019]
- T-98G cell; Homo sapiens [Higashi 2013]
- tail (GelA is expressed in fibroblasts surrounding apoptotic cells, spatial localization of MT1-MMP and GelA mRNAs in the tail during natural metamorphosis, overview); Xenopus laevis [Hasebe 2006]
- tooth (activity of MMP-2 in odontogenic region of the rat incisor tooth after post shortening procedure, overview); Rattus norvegicus [Gomes 2011]
- umbilical vein endothelial cell (enzyme level and expression analysis in response to advanced glycation products); Homo sapiens [Gao 2007]
- umbilical vein endothelial cell (stimulated, release of MMP-2 in vitro); Homo sapiens [Falcinelli 2007]
- urine; Homo sapiens [Di Carlo 2006]
- uterine endometrium (eutopic, and ectopic, ovarian); Homo sapiens [Jana 2016]
- uterine leiomyoma cell (fibroids of different size show equal MMP-2 activity); Homo sapiens [Bogusiewicz 2007]

Post-translational modification:
- activation of pro-MMP-2 by 4-aminophenylmercuric acetate; Homo sapiens [Moroy 2007]
- artificial biotinylation of the purified recombinant CBD domain for library screening, overview; Homo sapiens [Xu 2007]
- phosphoprotein (proMMP-2 contains 29 potential phosphorylation sites, that at least five of these sites are phosphorylated, purified MMP-2 is phosphorylated by protein kinase C in vitro, peptide mass fingerprint for phosphorylation site determination, overview); Homo sapiens [Sariahmetoglu 2007]
- proteolytic modification (activation); Rattus norvegicus [Zhao 2007]
- proteolytic modification (activation of 72 kDa proenzyme by aminophenyl-mercuric acetate to 62 and 45 kDa species, no spontaneous autoactivation); Bos taurus [Das 2004]
- proteolytic modification (activation of pro-MMP-2 with 1 mM APMA (p-aminophenylmercuric acetate) for 1 h at 37°C, in buffer containing 50 mM Tris-HCl, pH 7.5, 150 mM NaCl, 10 mM CaCl2, and 0.05% Brij L23); Homo sapiens [Nicolai 2017]
- proteolytic modification (activation of pro-MMP2 to MMP-2); Rattus norvegicus [Ren 2019]
- proteolytic modification (concanavalin A induces the enzyme activation through membrane type 1 matrix metalloprotease from 72 kDA proenzyme to 62 kDa active enzyme in the non-pigmented ciliary epithelial cells and fibroblast from periodontal ligaments); Homo sapiens [Kawagoe 2013]
- proteolytic modification (membrane type MMP-1, MT1-MMP, participates in the activation of gelatinase A, overview); Xenopus laevis [Hasebe 2006]
- proteolytic modification (p-aminophenylmercuric acetate (APMA) promotes activation of pro-MMP2 and its autocatalysis to active MMP2); Homo sapiens [Ren 2019]
- proteolytic modification (the enzyme is secreted as a zymogen and requires activation by cleavage of its propeptide); Homo sapiens [Goncalves 2012]
- proteolytic modification (thrombin directly cleaves the propeptide of MMP-2 at specific sites, on the C-terminal side of Arg98 and Arg101 with a preference for Arg101, for enzyme activation. Heparan sulfate is required for thrombin-mediated activation of pro-MMP-2 by binding to thrombin, presumably through conformational changes at the active site of the enzyme. Homodimerization of MMP-2 enhances thrombin-mediated activation of pro-MMP-2); Homo sapiens [Koo 2012]
- proteolytic modification the enzyme is activated by cleavage of it propeptide, activation stimulation involves concanavalin A; Homo sapiens [Higashi 2013]
- proteolytic modification the proMMP-2 precursor form is cleaved by MT1-MMP to produce an intermediate MMP-2,subsequently, this molecule autocatalytically converts itself into mature MMP-2; Canis lupus familiaris [Nakaichi 2007]

References:
[Okada 1990] Okada, Y.; Morodomi, T.; Enghild, J.J.; Suzuki, K.; Yasui, A.; Nakanishi, I.; Salvesen, G.; Nagase, H. Matrix metalloproteinase 2 from human rheumatoid synovial fibroblasts. Purification and activation of the precursor and enzymic properties (1990), Eur. J. Biochem., 194, 721-730.
[Murphy 1985] Murphy, G.; McAlpine, C.G.; Poll, C.T.; Reynolds, J.J. Purification and characterization of a bone metalloproteinase that degrades gelatin and types IV and V collagen (1985), Biochim. Biophys. Acta, 831, 49-58.
[Collier 1988] Collier, I.E.; Wilhelm, S.M.; Eisen, A.Z.; Marmer, B.L.; Grant, G.A.; Seltzer, J.L.; Kronberger, A.; He, C.; Bauer, E.A.; Goldberg, G.I. H-ras oncogene-transformed human bronchial epithelial cells (TBE-1) secrete a single metalloprotease capable of degrading basement membrane collagen (1988), J. Biol. Chem., 263, 6579-6587.
[Aimes 1995] Aimes, R.T.; Quingley, J.P. Matrix metalloproteinase-2 is an interstitial collagenase. Inhibitor-free enzyme catalyzes the cleavage of collagen fibrils and soluble native type I collagen generating the specific 3/4- and 1/4-length fragments (1995), J. Biol. Chem., 270, 5872-5876.
[Fridman 1993] Fridman, R.; Bird, R.E.; Hoyhta, M.; Oelkuct, M.; Komarek, D.; Liang, C.M.; Berman, M.L.; Liotta, L.A.; Stetler-Stevenson, W.G.; Fuerst, T.R. Expression of human recombinant 72 kDa gelatinase and tissue inhibitor of metalloproteinase-2 (TIMP-2): characterization of complex and free enzyme (1993), Biochem. J., 289, 411-416.
[Miyazaki 1993] Miyazaki, K.; Funahashi, K.; Numata, Y.; Koshikawa, N.; Akaogi, K.; Kikkawa, Y.; Yasumitsu, H.; Umeda, M. Purification and characterization of a two-chain form of tissue inhibitor of metalloproteinases (TIMP) type 2 and a low molecular weight TIMP-like protein (1993), J. Biol. Chem., 268, 14387-14393.
[Banyai 1994] Banyai, L.; Tordai, H.; Patthy, L. The gelatin-binding site of human 72 kDa type IV collagenase (gelatinase A) (1994), Biochem. J., 298, 403-407.
[Kolkenbrock 1994] Kolkenbrock, H.; Hecker-Kia, A.; Orgel, D.; Ruppitsch, W.; Ulbrich, N. Activity of ternary gelatinase A-TIMP-2-matrix metallo-proteinase complexes (1994), Biol. Chem. Hoppe-Seyler, 375, 589-595.
[Lee 1995] Lee, H.J.; Chung, M.C.; Lee, C.H.; Chun, H.K.; Kho, Y.H. Purification of progelatinase A (matrix metalloproteinase 2) and a tissue inhibitor of metalloproteinase-2 (TIMP-2) from T98G human glioblastoma cells (1995), J. Biochem. Mol. Biol., 28, 33-39.
[Wang 2006] Wang, M.; Zhao, D.; Spinetti, G.; Zhang, J.; Jiang, L.Q.; Pintus, G.; Monticone, R.; Lakatta, E.G. Matrix metalloproteinase 2 activation of transforming growth factor-beta1 (TGF-beta1) and TGF-beta1-type II receptor signaling within the aged arterial wall (2006), Arterioscler. Thromb. Vasc. Biol., 26, 1503-1509.
[Rossello 2004] Rossello, A.; Nuti, E.; Orlandini, E.; Carelli, P.; Rapposelli, S.; Macchia, M.; Minutolo, F.; Carbonaro, L.; Albini, A.; Benelli, R.; Cercignani, G.; Murphy, G.; Balsamo, A. New N-arylsulfonyl-N-alkoxyaminoacetohydroxamic acids as selective inhibitors of gelatinase A (MMP-2) (2004), Bioorg. Med. Chem., 12, 2441-2450.
[Banerji 2004] Banerji, A.; Chakrabarti, J.; Mitra, A.; Chatterjee, A. Effect of curcumin on gelatinase A (MMP-2) activity in B16F10 melanoma cells (2004), Cancer Lett., 211, 235-242.
[Kozaci 2006] Kozaci, L.D.; Guner, A.; Oktay, G.; Guner, G. Alterations in biochemical components of extracellular matrix in intervertebral disc herniation: role of MMP-2 and TIMP-2 in type II collagen loss (2006), Cell Biochem. Funct., 24, 431-436.
[Hasebe 2006] Hasebe, T.; Hartman, R.; Matsuda, H.; Shi, Y.B. Spatial and temporal expression profiles suggest the involvement of gelatinase A and membrane type 1 matrix metalloproteinase in amphibian metamorphosis (2006), Cell Tissue Res., 324, 105-116.
[Calabro 2004] Calabro, A.; Grappone, C.; Pellegrini, G.; Evangelista, S.; Tramontana, M.; Schuppan, D.; Herbst, H.; Milani, S. Spatial and temporal pattern of expression of interstitial collagenase, stromelysin/transin, gelatinase A, and TIMP-1 during experimental gastric ulcer healing (2004), Digestion, 70, 127-138.
[Di Carlo 2005] Di Carlo, A.; Terracciano, D.; Mariano, A.; Macchia, V. Matrix metalloproteinase-2 and matrix metalloproteinase-9 type IV collagenases in serum of patients with pleural effusions (2005), Int. J. Oncol., 26, 1363-1368.
[Khorramizadeh 2005] Khorramizadeh, M.R.; Aalizadeh, N.; Pezeshki, M.; Ghahary, A.; Zeraati, H.; Berahmeh, A.; Safa, O.; Saadat, F. Determination of gelatinase A using a modified indirect hemagglutination assay in human prostate cancer screening and assessment of its correlation with prostate-specific antigen parameters (2005), Int. J. Urol., 12, 637-643.
[Kato 2005] Kato, K.; Hara, A.; Kuno, T.; Kitaori, N.; Huilan, Z.; Mori, H.; Toida, M.; Shibata, T. Matrix metalloproteinases 2 and 9 in oral squamous cell carcinomas: manifestation and localization of their activity (2005), J. Cancer Res. Clin. Oncol., 131, 340-346.
[Gonzalez-Cuevas 2006] Gonzalez-Cuevas, J.; Bueno-Topete, M.; Armendariz-Borunda, J. Urokinase plasminogen activator stimulates function of active forms of stromelysin and gelatinases (MMP-2 and MMP-9) in cirrhotic tissue (2006), J. Gastroenterol. Hepatol., 21, 1544-1554.
[Das 2004] Das, S.; Mandal, M.; Mandal, A.; Chakraborti, T.; Chakraborti, S. Identification, purification and characterization of matrix metalloproteinase-2 in bovine pulmonary artery smooth muscle plasma membrane (2004), Mol. Cell. Biochem., 258, 73-89.
[Di Carlo 2006] Di Carlo, A.; Terracciano, D.; Mariano, A.; Macchia, V. Urinary gelatinase activities (matrix metalloproteinases 2 and 9) in human bladder tumors (2006), Oncol. Rep., 15, 1321-1326.
[Mountain 2007] Mountain, D.J.; Singh, M.; Menon, B.; Singh, K. Interleukin-1beta increases expression and activity of matrix metalloproteinase-2 in cardiac microvascular endothelial cells: role of PKCalpha/beta1 and MAPKs (2007), Am. J. Physiol. Cell Physiol., 292, C867-C875.
[Xu 2007] Xu, X.; Chen, Z.; Wang, Y.; Bonewald, L.; Steffensen, B. Inhibition of MMP-2 gelatinolysis by targeting exodomain-substrate interactions (2007), Biochem. J., 406, 147-155.
[Moroy 2007] Moroy, G.; Denhez, C.; El Mourabit, H.; Toribio, A.; Dassonville, A.; Decarme, M.; Renault, J.H.; Mirand, C.; Bellon, G.; Sapi, J.; Alix, A.J.; Hornebeck, W.; Bourguet, E. Simultaneous presence of unsaturation and long alkyl chain at P1 of Ilomastat confers selectivity for gelatinase A (MMP-2) over gelatinase B (MMP-9) inhibition as shown by molecular modelling studies (2007), Bioorg. Med. Chem., 15, 4753-4766.
[Falcinelli 2007] Falcinelli, E.; Giannini, S.; Boschetti, E.; Gresele, P. Platelets release active matrix metalloproteinase-2 in vivo in humans at a site of vascular injury: lack of inhibition by aspirin (2007), Br. J. Haematol., 138, 221-230.
[Zhao 2007] Zhao, J.X.; Yang, L.P.; Wang, Y.F.; Qin, L.P.; Liu, D.Q.; Bai, C.X.; Nan, X.; Shi, S.S.; Pei, X.J. Gelatinolytic activity of matrix metalloproteinase-2 and matrix metalloproteinase-9 in rat brain after implantation of 9L rat glioma cells (2007), Eur. J. Neurol., 14, 510-516.
[Emara 2006] Emara, M.; Cheung, P.Y. Inhibition of sulfur compounds and antioxidants on MMP-2 and -9 at the activity level found during neonatal hypoxia-reoxygenation (2006), Eur. J. Pharmacol., 544, 168-173.
[Hwang 2006] Hwang, E.S.; Lee, H.J. Allyl isothiocyanate and its N-acetylcysteine conjugate suppress metastasis via inhibition of invasion, migration, and matrix metalloproteinase-2/-9 activities in SK-Hep 1 human hepatoma cells (2006), Exp. Biol. Med. (Maywood), 231, 421-430.
[Sariahmetoglu 2007] Sariahmetoglu, M.; Crawford, B.D.; Leon, H.; Sawicka, J.; Li, L.; Ballermann, B.J.; Holmes, C.; Berthiaume, L.G.; Holt, A.; Sawicki, G.; Schulz, R. Regulation of matrix metalloproteinase-2 (MMP-2) activity by phosphorylation (2007), FASEB J., 21, 2486-2495.
[Kim 2006] Kim, M.M.; Kim, S.K. Chitooligosaccharides inhibit activation and expression of matrix metalloproteinase-2 in human dermal fibroblasts (2006), FEBS Lett., 580, 2661-2666.
[Bogusiewicz 2007] Bogusiewicz, M.; Stryjecka-Zimmer, M.; Postawski, K.; Jakimiuk, A.J.; Rechberger, T. Activity of matrix metalloproteinase-2 and -9 and contents of their tissue inhibitors in uterine leiomyoma and corresponding myometrium (2007), Gynecol. Endocrinol., 23, 541-546.
[Strek 2007] Strek, M.; Gorlach, S.; Podsedek, A.; Sosnowska, D.; Koziolkiewicz, M.; Hrabec, Z.; Hrabec, E. Procyanidin oligomers from Japanese quince (Chaenomeles japonica) fruit inhibit activity of MMP-2 and MMP-9 metalloproteinases (2007), J. Agric. Food Chem., 55, 6447-6452.
[Jin 2007] Jin, E.J.; Park, K.S.; Bang, O.S.; Kang, S.S. Akt signaling regulates actin organization via modulation of MMP-2 activity during chondrogenesis of chick wing limb bud mesenchymal cells (2007), J. Cell. Biochem., 102, 252-261.
[Mazzoni 2007] Mazzoni, A.; Mannello, F.; Tay, F.R.; Tonti, G.A.; Papa, S.; Mazzotti, G.; Di Lenarda, R.; Pashley, D.H.; Breschi, L. Zymographic analysis and characterization of MMP-2 and -9 forms in human sound dentin (2007), J. Dent. Res., 86, 436-440.
[Gao 2007] Gao, L.; Kang, L.; Chen, Q.; Chen, C.; Xu, B.; Jiang, S. Advanced glycation end products inhibit production and activity of matrix metalloproteinase-2 in human umbilical vein endothelial cells (2007), J. Int. Med. Res., 35, 709-715.
[Rutges 2008] Rutges, J.; Kummer, J.; Oner, F.; Verbout, A.; Castelein, R.; Roestenburg, H.; Dhert, W.; Creemers, L. Increased MMP-2 activity during intervertebral disc degeneration is correlated to MMP-14 levels (2008), J. Pathol., 214, 523-530.
[Robinet 2008] Robinet, A.; Emonard, H.; Banyai, L.; Laronze, J.Y.; Patthy, L.; Hornebeck, W.; Bellon, G. Collagen-binding domains of gelatinase A and thrombospondin-derived peptides impede endocytic clearance of active gelatinase A and promote HT1080 fibrosarcoma cell invasion (2008), Life Sci., 82, 376-382.
[Wu 2007] Wu, M.; Massaeli, H.; Durston, M.; Mesaeli, N. Differential expression and activity of matrix metalloproteinase-2 and -9 in the calreticulin deficient cells (2007), Matrix Biol., 26, 463-472.
[Nakaichi 2007] Nakaichi, M.; Yunuki, T.; Okuda, M.; Une, S.; Taura, Y. Activity of matrix metalloproteinase-2 (MMP-2) in canine oronasal tumors (2007), Res. Vet. Sci., 82, 271-279.
[Lisboa 2009] Lisboa, R.A.; Lisboa, F.A.; de Castro Santos, G.; Andrade, M.V.; Cunha-Melo, J.R. Matrix metalloproteinase 2 activity decreases in human periodontal ligament fibroblast cultures submitted to simulated orthodontic force (2009), In Vitro Cell. Dev. Biol. Anim., 45, 614-621.
[Sato 2009] Sato, Y.; Kishi, J.; Suzuki, K.; Nakamura, H.; Hayakawa, T. Sonic extracts from a bacterium related to periapical disease activate gelatinase A and inactivate tissue inhibitor of metalloproteinases TIMP-1 and TIMP-2 (2009), Int. Endod. J., 42, 1104-1111.
[Momi 2009] Momi, S.; Falcinelli, E.; Giannini, S.; Ruggeri, L.; Cecchetti, L.; Corazzi, T.; Libert, C.; Gresele, P. Loss of matrix metalloproteinase 2 in platelets reduces arterial thrombosis in vivo (2009), J. Exp. Med., 206, 2365-2379.
[Marquez-Aguirre 2009] Marquez-Aguirre, A.; Sandoval-Rodriguez, A.; Gonzalez-Cuevas, J.; Bueno-Topete, M.; Navarro-Partida, J.; Arellano-Olivera, I.; Lucano-Landeros, S.; Armendariz-Borunda, J. Adenoviral delivery of dominant-negative transforming growth factor beta type II receptor up-regulates transcriptional repressor SKI-like oncogene, decreases matrix metalloproteinase 2 in hepatic stellate cell and prevents liver fibrosis in rats (2009), J. Gene Med., 11, 207-219.
[Akers 2012] Akers, W.J.; Xu, B.; Lee, H.; Sudlow, G.; Fields, G.B.; Achilefu, S.; Edwards, W.B. Detection of MMP-2 and MMP-9 activity in vivo with a triple-helical peptide optical probe (2012), Bioconjug. Chem., 23, 656-663.
[Santos 2011] Santos, F.C.; Rochel-Maia, S.S.; Fochi, R.A.; Justulin, L.A.; Santos, S.A.; Vilamaior, P.S.; Felisbino, S.L.; Goes, R.M.; Taboga, S.R. MMP-2 and MMP-9 localization and activity in the female prostate during estrous cycle (2011), Gen. Comp. Endocrinol., 173, 419-427.
[Koo 2010] Koo, B.H.; Han, J.H.; Yeom, Y.I.; Kim, D.S. Thrombin-dependent MMP-2 activity is regulated by heparan sulfate (2010), J. Biol. Chem., 285, 41270-41279.
[Gomes 2011] Gomes, J.R.; Omar, N.F.; dos Santos Neves, J.; Narvaes, E.A.; Novaes, P.D. Immunolocalization and activity of the MMP-9 and MMP-2 in odontogenic region of the rat incisor tooth after post shortening procedure (2011), J. Mol. Histol., 42, 153-159.
[Zhang 2011] Zhang, R.; Pan, X.; Huang, Z.; Weber, G.F.; Zhang, G. Osteopontin enhances the expression and activity of MMP-2 via the SDF-1/CXCR4 axis in hepatocellular carcinoma cell lines (2011), PLoS ONE, 6, e23831.
[Kawagoe 2013] Kawagoe, M.; Tsuruga, E.; Oka, K.; Sawa, Y.; Ishikawa, H. Matrix metalloproteinase-2 degrades fibrillin-1 and fibrillin-2 of oxytalan fibers in the human eye and periodontal ligaments in vitro (2013), Acta Histochem. Cytochem., 46, 153-159.
[Bauters 2015] Bauters, D.; Scroyen, I.; Van Hul, M.; Lijnen, H. Gelatinase A (MMP-2) promotes murine adipogenesis (2015), Biochim. Biophys. Acta, 1850, 1449-1456.
[Musumeci 2015] Musumeci, G.; Magro, G.; Cardile, V.; Coco, M.; Marzagalli, R.; Castrogiovanni, P.; Imbesi, R.; Graziano, A.; Barone, F.; Di Rosa, M.; Castorina, S.; Castorina, A. Characterization of matrix metalloproteinase-2 and -9, ADAM-10 and N-cadherin expression in human glioblastoma multiforme (2015), Cell Tissue Res., 362, 45-60.
[Koo 2012] Koo, B.; Kim, Y.; Han, J.; Kim, D. Dimerization of matrix metalloproteinase-2 (MMP-2): functional implication in MMP-2 activation (2012), J. Biol. Chem., 287, 22643-22653.
[Higashi 2013] Higashi, S.; Hirose, T.; Takeuchi, T.; Miyazaki, K. Molecular design of a highly selective and strong protein inhibitor against matrix metalloproteinase-2 (MMP-2) (2013), J. Biol. Chem., 288, 9066-9076.
[Goncalves 2012] Goncalves, A.; Meschiari, C.; Stetler-Stevenson, W.; Nonato, M.; Alves, C.; Espreafico, E.; Gerlach, R. Expression of soluble and functional full-length human matrix metalloproteinase-2 in Escherichia coli (2012), J. Biotechnol., 157, 20-24.
[Wang 2014] Wang, C.; Zhan, C.; Cai, Q.; Du, C.; Liu, G.; Su, W.; Cao, M. Expression and characterization of common carp (Cyprinus carpio) matrix metalloproteinase-2 and its activity against type I collagen (2014), J. Biotechnol., 177, 45-52.
[Ren 2019] Ren, X.; Lamb, G.D.; Murphy, R.M. Distribution and activation of matrix metalloproteinase-2 in skeletal muscle fibers (2019), Am. J. Physiol. Cell Physiol., 317, C613-C625 .
[Nejima 2017] Nejima, D.; Zarkouna, Y.; Pujol, P.; Gammoudi, A.; Boussen, H.; Manai, M. Clinicopathologic and prognostic significance of gelatinase A in Tunisian colorectal cancer a case-control study (2017), Appl. Immunohistochem. Mol. Morphol., 25, 64-70 .
[Lesniak-Walentyn 2016] Lesniak-Walentyn, A.; Hrabia, A. Expression and localization of matrix metalloproteinases (MMP-2, -7, -9) and their tissue inhibitors (TIMP-2, -3) in the chicken oviduct during maturation (2016), Cell Tissue Res., 364, 185-197 .
[Lian 2019] Lian, Y.Y.; He, H.H.; Zhang, C.Z.; Li, X.C.; Chen, Y.H. Functional characterization of a matrix metalloproteinase 2 gene in Litopenaeus vannamei (2019), Fish Shellfish Immunol., 84, 404-413 .
[Nishihama 2018] Nishihama, K.; Yasuma, T.; Yano, Y.; D Alessandro-Gabazza, C.N.; Toda, M.; Hinneh, J.A.; Baffour Tonto, P.; Takeshita, A.; Totoki, T.; Mifuji-Moroka, R.; Kobayashi, T.; Iwasa, M.; Takei, Y.; Morser, J.; Cann, I.; Gabazza, E.C. Anti-apoptotic activity of human matrix metalloproteinase-2 attenuates diabetes mellitus (2018), Metab. Clin. Exp., 82, 88-99 .
[Baez 2019] Baez, I.B.; Sampieri, C.L.; Solano, F.C.; Martinez Cazares, M.T.; Montero, H.; Cuevas, R.Z. Activity of matrix metalloproteinase 2 and 9 isoforms in sputum samples from individuals infected with M. tuberculosis (2019), Microb. Pathog., 135, 103607 .
[Abu Bakar 2019] Abu Bakar, A.R.; Ripen, A.M.; Merican, A.F.; Mohamad, S.B. Enzymatic inhibitory activity of Ficus deltoidea leaf extract on matrix metalloproteinase-2, 8 and 9 (2019), Nat. Prod. Res., 33, 1765-1768 .
[Kopaliani 2016] Kopaliani, I.; Martin, M.; Zatschler, B.; Mueller, B.; Deussen, A. Whey peptide isoleucine-tryptophan inhibits expression and activity of matrix metalloproteinase-2 in rat aorta (2016), Peptides, 82, 52-59 .
[Jana 2016] Jana, S.; Chatterjee, K.; Ray, A.K.; DasMahapatra, P.; Swarnakar, S. Regulation of matrix metalloproteinase-2 activity by COX-2-PGE2-pAKT axis promotes angiogenesis in endometriosis (2016), PLoS ONE, 11, e0163540 .
[Nicolai 2017] Nicolai, E.; Sinibaldi, F.; Sannino, G.; Lagana, G.; Basoli, F.; Licoccia, S.; Cozza, P.; Santucci, R.; Piro, M.C. Omega-3 and omega-6 fatty acids act as inhibitors of the matrix metalloproteinase-2 and matrix metalloproteinase-9 activity (2017), Protein J., 36, 278-285 .